Glycogenosis, Type III. Cori Disease, Debrancher Glycogenosis
Source: PathBank, through Pathway Commons. Organism: Homo sapiens.
Genes (18): AGL, AMY1A, AMY1B, AMY1C, GBE1, GCK, GPI, GUSB, GYS2, HK2, MGAM, PGM1, PGM2L1, PYGL, SI, UGDH, UGP2, UGT2B11
Small molecules (27): 3-phosphoglyceric acid; ADP; ATP; D-glucopyranose 1-phosphate; D-glucopyranose 6-phosphate; Glyceric acid 1,3-biphosphate; Isovalerylglucuronide; NAD(+); NADH; UDP; UDP-D-glucose; UDP-alpha-D-glucuronic acid; UTP; alcohol; alpha-D-glucose; alpha-D-glucose 1,6-bisphosphate; alpha-D-glucosyl-(1->4)-alpha-D-mannose; alpha-D-glucuronic acid; amylose; beta-D-fructofuranose; beta-D-fructofuranose 6-phosphate; dextrin; diphosphate(4-); glycogen; phosphate(3-); sucrose; water
These relations were computed from reaction records, so a cited paper may support only one of the underlying steps.

Binary relations derived from the pathway's reactions:
- AGL catalyses a step that precedes the step catalysed by GCK [PMID 1502186, 1545870, 1570017, 1871135, 2961257, 7150652 and 10 more]; HK2 [PMID 1871135, 2177945, 2961257, 7150652, 8325892, 8786021 and 7 more]; PYGL [PMID 2961257, 9536091].
- Each of AMY1A, AMY1B, AMY1C catalyses a step that precedes the step catalysed by MGAM [PMID 385176, 890964, 2452973, 3143729, 3897250, 8368500 and 4 more].
- GBE1 catalyses a step that precedes the step catalysed by PYGL.
- GCK catalyses a step that precedes the step catalysed by GPI; PGM1 [PMID 1871135, 2533352, 4829444, 7150652, 7902568, 8325892 and 8 more].
- GPI catalyses a step that precedes the step catalysed by PGM1 [PMID 2241164, 4829444, 7902568, 7989588, 8530082, 11371164 and 4 more].
- GYS2 catalyses a step that precedes the step catalysed by AGL, GBE1.
- HK2 catalyses a step that precedes the step catalysed by GPI [PMID 2241164, 8530082, 19064002]; PGM1 [PMID 1871135, 2177945, 2533352, 4829444, 7150652, 7902568 and 10 more].
- MGAM catalyses a step that precedes the step catalysed by AMY1A, AMY1B, AMY1C [PMID 385176, 890964, 1560017, 3143729, 8528071]; GCK [PMID 4743896, 6814909, 8325892]; HK2 [PMID 2177945, 4743896, 6814909, 21177945].
- PGM1 catalyses a step that precedes the step catalysed by GPI [PMID 2241164, 4829444, 8530082, 19064002]; PGM2L1 [PMID 2533352]; UGP2 [PMID 2533352, 4829444, 5348606, 5427280, 7902568, 8631325 and 1 more].
- PYGL catalyses a step that precedes the step catalysed by AGL [PMID 2961257, 9536091]; GBE1; PGM1 [PMID 2533352, 3346228, 4829444, 9536091]; PGM2L1 [PMID 9536091]; UGP2 [PMID 2667896, 3346228, 5348606, 5427280, 8631325, 9119383 and 2 more].
- SI catalyses a step that precedes the step catalysed by GCK [PMID 807575, 8325892]; HK2 [PMID 807575, 2177945, 21177945].
- UGDH catalyses a step that precedes the step catalysed by UGT2B11 [PMID 1352209, 2249376, 8301571, 12433823, 14570768, 14680362].
- UGP2 catalyses a step that precedes the step catalysed by GYS2 [PMID 5348606, 5427280, 8602861, 8631325, 8831078, 9119383 and 10 more]; UGDH [PMID 5348606, 5427280, 8631325, 9119383, 9296457, 9737970 and 1 more].
- Isovalerylglucuronide is consumed under control of GUSB.
- Glyceric acid 1,3-biphosphate is consumed under control of PGM2L1.
- UDP-D-glucose is consumed under control of GYS2 [PMID 17478001]; PGM1, UGDH.
- Each of water, NAD(+) is consumed under control of UGDH.
- ATP is consumed under control of GCK.
- UTP is consumed under control of UGP2.
- D-glucopyranose 1-phosphate is consumed under control of PGM1, PGM2L1, UGP2.
- beta-D-fructofuranose 6-phosphate is consumed under control of GPI.
- UDP-alpha-D-glucuronic acid is consumed under control of UGT2B11.
- alpha-D-glucose is consumed under control of GCK [PMID 1502186, 1545870, 1570017, 1871135, 7150652, 8325892 and 8 more]; MGAM.
- sucrose is consumed under control of SI [PMID 807575, 1560017, 3143729, 3800897, 3897250, 16329100 and 1 more].
- phosphate(3-) is consumed under control of PYGL.
- glycogen is consumed under control of AMY1A, AMY1B, AMY1C, PYGL.
- amylose is consumed under control of AGL, GBE1.
- beta-D-fructofuranose is consumed under control of HK2.
- dextrin is consumed under control of MGAM.
- D-glucopyranose 6-phosphate is consumed under control of GPI; PGM1 [PMID 2533352].
- alpha-D-glucosyl-(1->4)-alpha-D-mannose is consumed under control of AGL, MGAM.
- Isovalerylglucuronide is used to produce alcohol, alpha-D-glucuronic acid.
- Glyceric acid 1,3-biphosphate is used to produce 3-phosphoglyceric acid, alpha-D-glucose 1,6-bisphosphate.
- UDP-D-glucose is used to produce D-glucopyranose 1-phosphate, NADH, UDP, UDP-alpha-D-glucuronic acid, amylose.
- Each of water, NAD(+) is used to produce NADH, UDP-alpha-D-glucuronic acid.
- ATP is used to produce ADP, D-glucopyranose 6-phosphate.
- UTP is used to produce UDP-D-glucose, diphosphate(4-).
- D-glucopyranose 1-phosphate is used to produce 3-phosphoglyceric acid, D-glucopyranose 6-phosphate, UDP-D-glucose, alpha-D-glucose 1,6-bisphosphate, diphosphate(4-).
- beta-D-fructofuranose 6-phosphate is used to produce D-glucopyranose 6-phosphate.
- UDP-alpha-D-glucuronic acid is used to produce Isovalerylglucuronide, UDP.
- alpha-D-glucose is used to produce ADP, D-glucopyranose 6-phosphate, glycogen.
- sucrose is used to produce alpha-D-glucose [PMID 807575, 3800897, 3897250]; beta-D-fructofuranose.
- phosphate(3-) is used to produce D-glucopyranose 1-phosphate, amylose.
- glycogen is used to produce D-glucopyranose 1-phosphate, amylose, dextrin.
- amylose is used to produce alpha-D-glucose, glycogen.
- beta-D-fructofuranose is used to produce beta-D-fructofuranose 6-phosphate.
- Each of dextrin, alpha-D-glucosyl-(1->4)-alpha-D-mannose is used to produce alpha-D-glucose.
- D-glucopyranose 6-phosphate is used to produce D-glucopyranose 1-phosphate, beta-D-fructofuranose 6-phosphate.
- AGL controls production of alpha-D-glucose [PMID 2961257, 9691087]; glycogen.
- Each of AMY1A, AMY1B, AMY1C controls production of dextrin.
- GBE1 controls production of glycogen.
- GCK controls production of ADP; D-glucopyranose 6-phosphate [PMID 8325892].
- GPI controls production of D-glucopyranose 6-phosphate, beta-D-fructofuranose 6-phosphate.
- GUSB controls production of alcohol, alpha-D-glucuronic acid.
- GYS2 controls production of UDP, amylose.
- HK2 controls production of beta-D-fructofuranose 6-phosphate.
- MGAM controls production of alpha-D-glucose [PMID 3897250, 12547908]; glycogen.
- PGM1 controls production of D-glucopyranose 1-phosphate; D-glucopyranose 6-phosphate [PMID 2533352].
- PGM2L1 controls production of 3-phosphoglyceric acid; alpha-D-glucose 1,6-bisphosphate [PMID 17804405, 18927083].
- PYGL controls production of D-glucopyranose 1-phosphate, amylose.
- SI controls production of alpha-D-glucose [PMID 807575, 3800897, 3897250, 7906143, 9446624, 12547908 and 1 more]; beta-D-fructofuranose [PMID 807575].
- UGDH controls production of NADH, UDP-alpha-D-glucuronic acid.
- UGP2 controls production of UDP-D-glucose, diphosphate(4-).
- UGT2B11 controls production of Isovalerylglucuronide; UDP [PMID 8687483, 16258079].
- Each of Glyceric acid 1,3-biphosphate, UTP reacts with D-glucopyranose 1-phosphate.
- UDP-D-glucose reacts with NAD(+), water.
- water reacts with NAD(+).
- ATP reacts with alpha-D-glucose.
- phosphate(3-) reacts with glycogen.